Type: synthetic organic, approved drug

Targets:
- serine protease 1 [PRSS1] (inhibitor, inhibition; pIC50 7.3; human; PMID 7629790)
- transmembrane serine protease 2 [TMPRSS2] (inhibitor, inhibition; pIC50 6.0; human; PMID 27550352)

Ligand: camostat